Type: protein
Organism: Homo sapiens

Curated causal relations that act on it:
1. GATA1 (Erythroid transcription factor) increases the expression of [this protein] by transcriptional regulation (indirect).
  Evidence (PMID 11971001; Homo sapiens, KU-812 cell): Transcriptional regulation of the gene-encoding human Fc epsilon RI alpha-chain was analyzed in detail. EMSA revealed that either YY1 or PU.1 bound to the region close to that recognized by Elf-1. The alpha-chain promoter activity was up-regulated approximately 2-fold by exogenously expressed YY1 or PU.1 and approximately 7-fold by GATA-1, respectively, in KU812 cells
2. SPI1 (Transcription factor PU.1) increases the expression of [this protein] by transcriptional regulation (indirect).
  Evidence (PMID 11971001; Homo sapiens): Transcriptional regulation of the gene-encoding human Fc epsilon RI alpha-chain was analyzed in detail. EMSA revealed that either YY1 or PU.1 bound to the region close to that recognized by Elf-1. The alpha-chain promoter activity was up-regulated approximately 2-fold by exogenously expressed YY1 or PU.1 and approximately 7-fold by GATA-1, respectively, in KU812 cells
3. YY1 (Transcriptional repressor protein YY1) increases the expression of [this protein] by transcriptional regulation (indirect).
  Evidence (PMID 11971001; Homo sapiens, KU-812 cell): Transcriptional regulation of the gene-encoding human Fc epsilon RI alpha-chain was analyzed in detail. EMSA revealed that either YY1 or PU.1 bound to the region close to that recognized by Elf-1. The alpha-chain promoter activity was up-regulated approximately 2-fold by exogenously expressed YY1 or PU.1 and approximately 7-fold by GATA-1, respectively, in KU812 cells
4. ELF1 (ETS-related transcription factor Elf-1) represses the expression of [this protein] by transcriptional regulation (indirect).
  Evidence (PMID 11971001; Homo sapiens, KU-812 cell): Transcriptional regulation of the gene-encoding human Fc epsilon RI alpha-chain was analyzed in detail. EMSA revealed that either YY1 or PU.1 bound to the region close to that recognized by Elf-1 These up-regulating effects of PU.1 and YY1 with GATA-1 were inhibited by overexpression of Elf-1, indicating that Elf-1 serves as a repressor for the alpha-chain gene expression

Regulated entity: FCER1A
Identifier: P12319
Protein name: High affinity immunoglobulin epsilon receptor subunit alpha